EC 1.10.3.2: laccase (BRENDA) (part 23 of 24)
Reaction: 4 benzenediol +

Protein in Trametes sp. BS54: isolated from decayed acacia wood from Northwest of Tunisia [Daassi 2013]
Natural substrates and products in Trametes sp. BS54: 4 catechol + O2 -> 4 1,2-benzoquinone + 2 H2O [Daassi 2013]
Substrates and products in Trametes sp. BS54: 4 1,2,3-trihydroxybenzene + O2 -> ? (i.e pyrogallol) [Daassi 2013]; 4 2,2'-azino-bis(3-ethylbenzthiazoline-6-sulfonic acid) + O2 -> ? [Daassi 2013]; 4 2,6-dimethoxyphenol + O2 -> ? [Daassi 2013]; substrate specificity, overview. No or poor activity with caffeic acid, hydroquinone, veratryl alcohol, or ferulic acid [Daassi 2013]

Protein in Sporothrix carnis CPF-05: studied in [Olajuyigbe 2017]
Substrates and products in Sporothrix carnis CPF-05: 2,2'-azino-bis-(3-ethylbenzthiazoline-6-sulfonic acid) + O2 -> ? [Olajuyigbe 2017]; 4-methylcatechol + O2 -> ? (98% of the activity compared to 2,2'-azino-bis-(3-ethylbenzthiazoline-6-sulfonic acid)) [Olajuyigbe 2017]; guaiacol + O2 -> ? (98% of the activity compared to 2,2'-azino-bis-(3-ethylbenzthiazoline-6-sulfonic acid)) [Olajuyigbe 2017]; pyrocatechol + O2 -> ? (99% of the activity compared to 2,2'-azino-bis-(3-ethylbenzthiazoline-6-sulfonic acid)) [Olajuyigbe 2017]; syringaldazine + O2 -> ? (90% of the activity compared to 2,2'-azino-bis-(3-ethylbenzthiazoline-6-sulfonic acid)) [Olajuyigbe 2017]

Protein in Aureobasidium pullulans NAC8: studied in [Ademakinwa 2016]
Substrates and products in Aureobasidium pullulans NAC8: caffeic acid + O2 -> ? (24.3% of the activity with guaiacol) [Ademakinwa 2016]; catechol + O2 -> ? (85.4% of the activity with guaiacol) [Ademakinwa 2016]; gallic acid + O2 -> ? (13.7% of the activity with guaiacol) [Ademakinwa 2016]; guaiacol + O2 -> ? [Ademakinwa 2016]; tannic acid + O2 -> ? (63.1 % of the activity with guaiacol) [Ademakinwa 2016]

Protein in Trichoderma harzianum HZN10: studied in [Bagewadi 2017]
Substrates and products in Trichoderma harzianum HZN10: catechol + O2 -> ? (44% of the activity compared to 2,2'-azino-bis-(3-ethylbenzthiazoline-6-sulfonic acid)) [Bagewadi 2017]; ferulic acid + O2 -> ? (24% of the activity compared to 2,2'-azino-bis-(3-ethylbenzthiazoline-6-sulfonic acid)) [Bagewadi 2017]; gallic acid + O2 -> ? (54% of the activity compared to 2,2'-azino-bis-(3-ethylbenzthiazoline-6-sulfonic acid)) [Bagewadi 2017]; free and immobilized laccase is employed for decolorization of three different synthetic dyes (malachite green, methylene blue and congo red). Approximately 100% of malachite green, 90% of methylene blue and 60% of congo red dyes at initial concentration of 200 mg/l are decolorized within 16, 18 and 20 h, respectively by laccase immobilized in sol-gel matrix in the presence of 1-hydroxybenzotriazole mediator [Bagewadi 2017]; syringaldazine + O2 -> ? (148% of the activity compared to 2,2'-azino-bis-(3-ethylbenzthiazoline-6-sulfonic acid)) [Bagewadi 2017]

Protein in Bacillus licheniformis ATCC 9945a: studied in [Loncar 2016]
Substrates and products in Bacillus licheniformis ATCC 9945a: catechol + O2 -> ? (28% of the activity compared to syringaldazine) [Loncar 2016]; gallic acid + O2 -> ? (45% of the activity compared to syringaldazine) [Loncar 2016]; the enzyme mediates C-C bond formation via oxidative coupling after one electron oxidation of phenolic group. Successful polymerization of 2-naphthol is achieved with 77% conversion of 250 mg/l 2-naphtol in 15 min [Loncar 2016]; p-phenylenediamine + O2 -> ? (107% of the activity compared to syringaldazine) [Loncar 2016]; syringaldazine + O2 -> ? [Loncar 2016]

Protein in Bacillus sp. (in: Bacteria) WT: studied in [Siroosi 2016]
Substrates and products in Bacillus sp. (in: Bacteria) WT: catechol + O2 -> ? (27.5% of the activity compared to 2,2'-azino-bis-(3-ethylbenzthiazoline-6-sulfonic acid)) [Siroosi 2016]; decolorization of azo dyes: the enzyme decolorizes sulphonyl green BLE up to 97% at pH 7.0 after 2 h incubation at 35°C, without any addition of mediators. No activity with resorcinol and tyrosine [Siroosi 2016]; pyrogallol + O2 -> ? (95.2% of the activity compared to 2,2'-azino-bis-(3-ethylbenzthiazoline-6-sulfonic acid)) [Siroosi 2016]; syringaldazine + O2 -> ? [Siroosi 2016]; tannic acid + O2 -> ? (17.9% of the activity compared to 2,2'-azino-bis-(3-ethylbenzthiazoline-6-sulfonic acid)) [Siroosi 2016]

Protein in Bacillus tequilensis SN4: studied in [Sondhi 2014, Guan 2018]
Substrates and products in Bacillus tequilensis SN4: catechol + O2 -> ? [Sondhi 2014]; poorly oxidizes m-phenols (resorcinol) and shows no activity towards tyrosine [Sondhi 2014]; p-phenylenediamine + O2 -> ? [Sondhi 2014]; pyrogallol + O2 -> ? [Sondhi 2014]; syringaldazine + O2 -> ? [Sondhi 2014]

Protein in Geobacter metallireducens GS-15: Gmet_2154 (Q39TP1) [Berini 2018]
Substrates and products in Geobacter metallireducens GS-15: 2,2'-azino-bis(3-ethylbenzothiazoline-6-sulfonic acid) + O2 -> ? [Berini 2018]; 2,6-dimethoxyphenol + O2 -> ? [Berini 2018]; guaiacol + O2 -> ? [Berini 2018]; pyrogallol + O2 -> ? [Berini 2018]; syringaldazine + O2 -> ? [Berini 2018]

Protein in Trametes polyzona WRF03: studied in [Ezike 2020]
Substrates and products in Trametes polyzona WRF03: 2,2'-azino-bis(3-ethylbenzothiazoline-6-sulfonic acid) + O2 -> ? [Ezike 2020]; Coomassie brilliant blue + O2 -> ? (72.35% decolourisation efficiency) [Ezike 2020]; Erichrome black + O2 -> ? (40.20% decolourisation efficiency) [Ezike 2020]; Malachite Green + O2 -> ? (57.84% decolourisation efficiency) [Ezike 2020]; low decolourisation efficiency towards Azure B (1.78 %) and methylene blue (0.38 %) [Ezike 2020]

Protein in Bacillus amyloliquefaciens TCCC 111018: A0A6C0GY11 [Wang 2020]
Substrates and products in Bacillus amyloliquefaciens TCCC 111018: 2,2'-azino-bis(3-ethylbenzothiazoline-6-sulfonic acid) + O2 -> ? [Wang 2020]; 2,6-dimethoxyphenol + O2 -> ? [Wang 2020]; indigo carmine + O2 -> ? (decolorization with 2,2'-azino-bis(3-ethylbenzothiazoline-6-sulfonic acid), acetosyringone or syringaldehyde as mediator) [Wang 2020]; Malachite Green + O2 -> ? (decolorization with 2,2'-azino-bis(3-ethylbenzothiazoline-6-sulfonic acid), acetosyringone or syringaldehyde as mediator) [Wang 2020]; Remazol Brilliant Blue R + O2 -> ? (decolorization with 2,2'-azino-bis(3-ethylbenzothiazoline-6-sulfonic acid), acetosyringone or syringaldehyde as mediator) [Wang 2020]

Protein in Coprinopsis cinerea ATCC MYA-4618: lcc9 (Q08AB8) [Xu 2019]
Substrates and products in Coprinopsis cinerea ATCC MYA-4618: 2,2'-azino-bis(3-ethylbenzothiazoline-6-sulfonic acid) + O2 -> ? [Xu 2019]; acid red 6B + O2 -> ? (addition of mediators including methyl syringate, 3,5-dimethoxy-4-hydroxybenzaldehyde, syringic acid, 1-hydroxybenzotriazole, and 2,2'-azino-bis(3-ethylbenzothiazoline-6-sulfonic acid) strongly promote the decolorization rates of the recombinant enzyme rLcc9 on the dyes. Methyl syringate is the best mediator. The decolorization rate of acid red 6B is 98.6%) [Xu 2019]; indigo carmine + O2 -> ? (addition of mediators including methyl syringate, 3,5-dimethoxy-4-hydroxybenzaldehyde, syringic acid, 1-hydroxybenzotriazole, and 2,2'-azino-bis(3-ethylbenzothiazoline-6-sulfonic acid) strongly promote the decolorization rates of the recombinant enzyme rLcc9 on the dyes. Methyl syringate is the best mediator. The decolorization rate of Indigo carmine is 99.1%) [Xu 2019]; reactive 203 brilliant orange K-7R + O2 -> ? (addition of mediators including methyl syringate, 3,5-dimethoxy-4-hydroxybenzaldehyde, syringic acid, 1-hydroxybenzotriazole, and 2,2'-azino-bis(3-ethylbenzothiazoline-6-sulfonic acid) strongly promote the decolorization rates of the recombinant enzyme rLcc9 on the dyes. Methyl syringate is the best mediator. The decolorization rate of reactive 203 brilliant orange K-7R is 94.9%) [Xu 2019]; syringaldazine + O2 -> ? [Xu 2019]

Protein in Mangifera indica: studied in [Joel 1978]
Substrates and products in Mangifera indica: 4-methylcatechol + O2 -> 6-hydroxy-4-methylcyclohexa-2,4-dienone + H2O [Joel 1978]; ascorbate + O2 -> ? [Joel 1978]; quinol + O2 -> ? + H2O [Joel 1978]
Specific activity in Mangifera indica: 44.5 µmol/min/mg (substrate quinol, secretion) [Joel 1978]

Protein in Phlebia floridensis: best enzyme induction by growth on malt extract, comparison of growth media [Arora 2002]
Substrates and products in Phlebia floridensis: guaiacol + O2 -> ? + H2O [Arora 2002]
KM in Phlebia floridensis: 0.33 mM for guaiacol (pH 5.0, 25°C) [Arora 2002]
Thermal stability in Phlebia floridensis: 50 °C (60 min, 70% residual activity) [Arora 2002]; 60 °C (60 min, 15% residual activity) [Arora 2002]

Protein in Ceriporiopsis rivulosa T241i: studied in [Hilden 2007]
Substrates and products in Ceriporiopsis rivulosa T241i: 2,2'-azino-bis(3-ethylbenzathiazoline-6-sulfonate) + O2 -> ? [Hilden 2007]; 2,6-dimethoxyphenol + O2 -> ? [Hilden 2007]; guaiacol + O2 -> ? [Hilden 2007]; syringaldazine + O2 -> ? (i.e. 4-hydroxy-3,5-dimethoxybenzaldehyde azine) [Hilden 2007]

Protein in Cryptococcus neoformans: studied in [Eisenman 2007, Forootanfar 2016]
Natural substrates and products in Cryptococcus neoformans: DOPA + O2 -> ? + H2O (the enzyme laccase catalyses the formation of melanin by oxidizing L-DOPA, initiating a series of presumably spontaneous reactions that ultimately leads to the polymerization of the pigment in the yeast cell wall. There, melanin protects the cell from a multitude of environmental and host assaults. Kinetics of dopachrome formation are similar for L- and D-DOPA) [Eisenman 2007]
Substrates and products in Cryptococcus neoformans: DOPA + O2 -> ? + H2O [Eisenman 2007]
Function in Cryptococcus neoformans: physiological function (virulence of the yeast via the synthesis of a eumelanin biopolymer) [Forootanfar 2016]
Molecular weight in Cryptococcus neoformans: 75000 Da [Forootanfar 2016]

Protein in Trametes sanguinea CeIBMD001: C1JCL7 [Vite-Vallejo 2009]
Substrates and products in Trametes sanguinea CeIBMD001: 2,2'-azino-bis(3-ethylbenzthiazoline-6-sulfonic acid) + O2 -> ? [Vite-Vallejo 2009]; 2-dianisidine + O2 -> ? [Vite-Vallejo 2009]; guaiacol + O2 -> ? [Vite-Vallejo 2009]; syringaldazine + O2 -> ? [Vite-Vallejo 2009]

Protein in Cortinarius sp. 2 / Lepista nuda / Lyophyllum subglobisporium / Ramaria stricta: studied in [Erden 2009]
Substrates and products in Cortinarius sp. 2 / Lepista nuda / Lyophyllum subglobisporium / Ramaria stricta: 2,2'-azino-bis(3-ethylbenzothiazoline-6-sulfonate) + O2 -> ? [Erden 2009]; guaiacol + O2 -> ? [Erden 2009]
Source tissue in Cortinarius sp. 2 / Lepista nuda / Lyophyllum subglobisporium / Ramaria stricta: fruit body [Erden 2009]
Names used in Cortinarius sp. 2 / Lepista nuda / Lyophyllum subglobisporium / Ramaria stricta: laccase [Erden 2009]

Protein in Trametes cinnabarina I-937: Q9UVQ2 [Camarero 2012]
Substrates and products in Trametes cinnabarina I-937: 2,2'-azino-bis(3-ethylbenzthiazoline-6-sulfonic acid) + O2 -> ? [Camarero 2012]; 2,6-dimethoxyphenol + O2 -> ? [Camarero 2012]; broad substrate specificity [Camarero 2012]; sinapic acid + O2 -> ? [Camarero 2012]

Protein in Haloferax volcanii DSM 3757: lccA (D4GPK6) [Uthandi 2010, Uthandi 2012]
Substrates and products in Haloferax volcanii DSM 3757: 2,2-azino-bis-(3-ethylbenzothiazoline-6-sulfonic acid) + O2 -> ? [Uthandi 2010]; 2,6-dimethoxyphenol + O2 -> ? [Uthandi 2010]; bilirubin + O2 -> ? [Uthandi 2010]; syringaldazine + O2 -> ? [Uthandi 2010, Uthandi 2012]

Protein in Streptomyces griseorubens JSD-1: studied in [Feng 2015]
Substrates and products in Streptomyces griseorubens JSD-1: 2,2'-azino-bis-(3-ethylbenzthiazoline-6-sulfonic acid) + O2 -> ? [Feng 2015]; 2,6-dimethoxyphenol + O2 -> ? [Feng 2015]; guaiacol + O2 -> ? [Feng 2015]; syringaldazine + O2 -> ? [Feng 2015]

Protein in Tropicoporus linteus MTCC-1175: studied in [Chaurasia 2014]
Substrates and products in Tropicoporus linteus MTCC-1175: 2,2'-azino-bis-(3-ethylbenzthiazoline-6-sulfonic acid) + O2 -> ? [Chaurasia 2014]; 2,6-dimethoxyphenol + O2 -> ? [Chaurasia 2014]; 4-hydroxy-3,5-dimethoxybenzaldehyde azine + O2 -> ? [Chaurasia 2014]; in the presence of 2,2'-azino-bis-(3-ethylbenzthiazoline-6-sulfonic acid) as the mediator, the enzyme transforms toluene, 3-nitrotoluene and 4-chlorotoluene to benzaldehyde, 3-nitrobenzaldehyde and 4-chlorobenzaldehyde, respectively [Chaurasia 2014]

Protein in Streptomyces viridochromogenes VKM Ac-629: J9S5G3 [Trubitsina 2015]
Substrates and products in Streptomyces viridochromogenes VKM Ac-629: 2,2'-azino-bis-(3-ethylbenzthiazoline-6-sulfonic acid) + O2 -> ? [Trubitsina 2015]; 2,6-dimethoxyphenol + O2 -> ? [Trubitsina 2015]; guaiacol + O2 -> ? [Trubitsina 2015]; phenolic compounds are oxidized in the presence of the enzyme under alkaline but not acidic conditions. Conversely, nonphenolic compounds are oxidized at acidic but not alkaline pH. The enzyme catalyses oxidation of nonphenolic compounds more efficiently than that of phenols. The two-domain laccase displays a cytochrome c oxidase activity and exhibits no ferroxidase activity [Trubitsina 2015]

Protein in Trametes versicolor HEMIM-9: LCC2 (Q12718), lcc1 (Q5IR80) [Martinez-Morales 2015]
Substrates and products in Trametes versicolor HEMIM-9: 2,2-azino-bis-(3-ethylbenzthiazoline-6-sulfonic acid) + O2 -> ? [Martinez-Morales 2015]; 2,6-dimethoxyphenol + O2 -> ? [Martinez-Morales 2015]; guaiacol + O2 -> ? [Martinez-Morales 2015]; syringaldazine + O2 -> ? [Martinez-Morales 2015]

Protein in Thermothelomyces thermophilus: studied in [Forootanfar 2016, Stanzione 2020]
Function in Thermothelomyces thermophilus: physiological function (breakdown of lignin biopolymers) [Forootanfar 2016]
Variants in Thermothelomyces thermophilus: an alkaline laccase mutant form is chosen and further evolved for the synthesis of the C-N polydye at basic pHs. Over 11500 clones derived form 3 rounds of directed and focused evolution are screened through a high-throughput colorimetric assay, and a variant with 3.5-fold improved activity relative to that of the wild type is selected [Stanzione 2020]
Molecular weight in Thermothelomyces thermophilus: 85000 Da [Forootanfar 2016]
Application in Thermothelomyces thermophilus: synthesis (synthesis of the C-N polydye at basic pHs) [Stanzione 2020]

Protein in Cerrena unicolor GSM-01: studied in [Wang 2017]
Substrates and products in Cerrena unicolor GSM-01: 2,2'-azino-bis-(3-ethylbenzthiazoline-6-sulfonic acid) + O2 -> ? [Wang 2017]; catechol + O2 -> ? (1.8% of the activity compared to 2,2'-azino-bis-(3-ethylbenzthiazoline-6-sulfonic acid)) [Wang 2017]; guaiacol + O2 -> ? (2.3% of the activity compared to 2,2'-azino-bis-(3-ethylbenzthiazoline-6-sulfonic acid)) [Wang 2017]; o-toluidine + O2 -> ? (15.7% of the activity compared to 2,2'-azino-bis-(3-ethylbenzthiazoline-6-sulfonic acid)) [Wang 2017]

Protein in Gelatoporia subvermispora ATCC90467: studied in [Chmelova 2016]
Substrates and products in Gelatoporia subvermispora ATCC90467: 2,2-azino-bis-(3-ethylbenzthiazoline-6-sulfonic acid) + O2 -> ? [Chmelova 2016]; Bromocresol Purple + O2 -> ? (the enzyme efficiently decolorized triphenylmethane dyes such as Malachite Green (87.8%), Bromocresol Purple (71.6%), and Methyl Violet (68.1%) without redox mediator) [Chmelova 2016]; Malachite Green + O2 -> ? (the enzyme efficiently decolorized triphenylmethane dyes such as Malachite Green (87.8%), Bromocresol Purple (71.6%), and Methyl Violet (68.1%) without redox mediator) [Chmelova 2016]; Methyl Violet + O2 -> ? (the enzyme efficiently decolorized triphenylmethane dyes such as Malachite Green (87.8%), Bromocresol Purple (71.6%), and Methyl Violet (68.1%) without redox mediator) [Chmelova 2016]

Protein in Cerrena sp. HYB07: A0A0A0Q5C7 [Yang 2014]
Substrates and products in Cerrena sp. HYB07: 2,2'-azino-bis-(3-ethylbenzthiazoline-6-sulfonic acid) + O2 -> ? (catalytic efficiency on 2,2'-azino-bis-(3-ethylbenzthiazoline-6-sulfonic acid) is 7.5 times of that on 2,6-dimethoxyphenol, 22 times of that on catechol and 65times higher than that on guaiacol) [Yang 2014]; 2,6-dimethoxyphenol + O2 -> ? [Yang 2014]; catechol + O2 -> ? [Yang 2014]; guaiacol + O2 -> ? [Yang 2014]

Protein in Trametes flavida MTCC-145: studied in [Sharma 2016]
Substrates and products in Trametes flavida MTCC-145: 2,2'-azino-bis-(3-ethylbenzthiazoline-6-sulfonic acid) + O2 -> ? [Sharma 2016]; 2,6-dimethoxyphenol + O2 -> ? [Sharma 2016]; the enzyme transforms toluene and substituted toluenes to corresponding benzaldehyde and substituted benzaldehydes in the absence of mediator molecules with higher catalytic efficiency as compared to other known laccases [Sharma 2016]; syringaldazine + O2 -> ? [Sharma 2016]

Protein in Marinomonas mediterranea MMB-1: ppoA (Q9KJB8) [Tonin 2016]
Substrates and products in Marinomonas mediterranea MMB-1: 2 catechol + O2 -> 2 1,2-benzoquinone + 2 H2O [Tonin 2016]; 2,2'-azinobis-(3-ethylbenzothiazoline-6-sulfonic acid) + O2 -> ? [Tonin 2016]; 2,6-dimethoxyphenol + O2 -> ? [Tonin 2016]; the enzyme shows broad substrate specificity. The recombinant His-tagged MmPPOA-695 shows kinetic properties on catechol higher than for known laccases. Laccase belongs to the group of blue, multicopper oxidases which couple the four-electron reduction of dioxygen to water with the oxidation of a broad range of substrates (including phenols, polyphenols, arylamines, anilines, hydroxyindols, and thiols) [Tonin 2016]

Protein in Crinipellis sp.: studied in [BRENDA reference 763986]
Metals and ions in Crinipellis sp.: copper (multicopper enzyme) [BRENDA reference 763986]
Function in Crinipellis sp.: physiological function (plant, bacterial, and insect laccases have a polymerizing role in nature, implicated in biosynthesis of lignin, melanin formation, and cuticle hardening, respectively. On the other hand, fungal laccases carry out both polymerizing (melanin synthesis and fruit body formation) as well as depolymerizing roles (lignin degradation)) [BRENDA reference 763986]
Application in Crinipellis sp.: industry (laccases can be considered as one of the most important biocatalyst which can be exploited for divergent industrial applications viz. paper pulp bleaching, fiber modification, dye decolorization, bioremediation as well as organic synthesis) [BRENDA reference 763986]; synthesis (the enzyme from Crinipellis sp. synthesizes oxaflavins for redox co-enzymes) [BRENDA reference 763986]

Protein in Ustilago maydis: studied in [BRENDA reference 763986]
Metals and ions in Ustilago maydis: copper (multicopper enzyme) [BRENDA reference 763986]
Function in Ustilago maydis: physiological function (plant, bacterial, and insect laccases have a polymerizing role in nature, implicated in biosynthesis of lignin, melanin formation, and cuticle hardening, respectively. On the other hand, fungal laccases carry out both polymerizing (melanin synthesis and fruit body formation) as well as depolymerizing roles (lignin degradation)) [BRENDA reference 763986]
Application in Ustilago maydis: industry (laccases can be considered as one of the most important biocatalyst which can be exploited for divergent industrial applications viz. paper pulp bleaching, fiber modification, dye decolorization, bioremediation as well as organic synthesis) [BRENDA reference 763986]; synthesis (the enzyme from Ustilago maydis synthesizes polymers of quercitin and kampferol with improved antioxidant properties of the polymers compared to the monomers) [BRENDA reference 763986]

Protein in Streptomyces griseoflavus Ac-993: A0A0M4FJ81 [Kolyadenko 2021]
Substrates and products in Streptomyces griseoflavus Ac-993: 2,2'-azino-bis(3-ethylbenzothiazoline-6-sulfonic acid) + O2 -> ? [Kolyadenko 2021]; 2,6-dimethoxyphenol + O2 -> ? [Kolyadenko 2021]; K4[Fe(CN)6] + O2 -> ? [Kolyadenko 2021]; Malachite green -> indigo carmine [Kolyadenko 2021]

Protein in Thermochaetoides thermophila O-453: O-453 [Ishigami 1988]
Substrates and products in Thermochaetoides thermophila O-453: chlorogenic acid + O2 -> ? [Ishigami 1988]; D-catechin + O2 -> ? [Ishigami 1988]; L-epicatechin + O2 -> ? [Ishigami 1988]

Protein in Cerrena unicolor 137: two isozymes Lacc I and Lacc II [Michniewicz 2006]
Substrates and products in Cerrena unicolor 137: 2,2'-azinobis(3-ethylbenzothiazoline-6-sulfonic acid) + O2 -> ? [Michniewicz 2006]; 2,6-dimethoxyphenol + O2 -> 3,3',5,5'-tetramethoxy-4-diphenoquinone + H2O [Michniewicz 2006]; syringaldazine + O2 -> ? [Michniewicz 2006]

Protein in Myrioconium sp. UHH 1-13-18-4: studied in [Martin 2007]
Substrates and products in Myrioconium sp. UHH 1-13-18-4: 2,2'-azino-bis(3-ethylbenzthiazoline-6-sulfonate) + O2 -> ? [Martin 2007]; 2,6-dimethoxyphenol + O2 -> ? [Martin 2007]; syringaldazine + O2 -> ? [Martin 2007]

Protein in Agaricus sp. / Agrocybe sp. 1 / Agrocybe sp. 2 / Clitocybe sp. / Coprinopsis atramentaria / Cortinarius sp. 1 / Cyclocybe aegerita / Inocybe lacera / Inocybe longicystis / Lactarius deliciosus / Lepiota sp. 1 / Lepiota sp. 2 / Leptonia lazunila / Parasola plicatilis / Russula rosacea / Russula sp.: studied in [Erden 2009]
Substrates and products in Agaricus sp. / Agrocybe sp. 1 / Agrocybe sp. 2 / Clitocybe sp. / Coprinopsis atramentaria / Cortinarius sp. 1 / Cyclocybe aegerita / Inocybe lacera / Inocybe longicystis / Lactarius deliciosus / Lepiota sp. 1 / Lepiota sp. 2 / Leptonia lazunila / Parasola plicatilis / Russula rosacea / Russula sp.: 2,2'-azino-bis(3-ethylbenzothiazoline-6-sulfonate) + O2 -> ? [Erden 2009]
Source tissue in Agaricus sp. / Agrocybe sp. 1 / Agrocybe sp. 2 / Clitocybe sp. / Coprinopsis atramentaria / Cortinarius sp. 1 / Cyclocybe aegerita / Inocybe lacera / Inocybe longicystis / Lactarius deliciosus / Lepiota sp. 1 / Lepiota sp. 2 / Leptonia lazunila / Parasola plicatilis / Russula rosacea / Russula sp.: fruit body [Erden 2009]
Names used in Agaricus sp. / Agrocybe sp. 1 / Agrocybe sp. 2 / Clitocybe sp. / Coprinopsis atramentaria / Cortinarius sp. 1 / Cyclocybe aegerita / Inocybe lacera / Inocybe longicystis / Lactarius deliciosus / Lepiota sp. 1 / Lepiota sp. 2 / Leptonia lazunila / Parasola plicatilis / Russula rosacea / Russula sp.: laccase [Erden 2009]

Protein in Stenotrophomonas maltophilia AAP56: studied in [Galai 2008]
Substrates and products in Stenotrophomonas maltophilia AAP56: 2 catechol + O2 -> 2 1,2-benzoquinone + 2 H2O [Galai 2008]; 2,2'-azino-bis(3-ethylbenzthiazoline-6-sulfonic acid) + O2 -> ? [Galai 2008]; syringaldazine + O2 -> ? [Galai 2008]

Protein in Ganoderma fornicatum 0814: B5G555 (gene lac1) [Huang 2011]
Substrates and products in Ganoderma fornicatum 0814: 2,2'-azino-bis(3-ethylbenzthiazoline-6-sulfonic acid) + O2 -> ? [Huang 2011]; 2,6-dimethoxyphenol + O2 -> ? [Huang 2011]; guaiacol + O2 -> ? [Huang 2011]

References:
[Ishigami 1988] Ishigami, T.; Hirose, Y.; Yamada, Y. Characterization of polyphenol oxidase from Chaetomium thermophile, a thermophilic fungus (1988), J. Gen. Appl. Microbiol., 34, 401-407.
[Joel 1978] Joel, D.M.; Marbach, I.; Mayer, A.M. Laccase in Anacardiaceae (1978), Phytochemistry, 17, 796-797.
[Arora 2002] Arora, D.S.; Rampal, P. Laccase production by some Phlebia species (2002), J. Basic Microbiol., 42, 295-301.
[Michniewicz 2006] Michniewicz, A.; Ullrich, R.; Ledakowicz, S.; Hofrichter, M. The white-rot fungus Cerrena unicolor strain 137 produces two laccase isoforms with different physico-chemical and catalytic properties (2006), Appl. Microbiol. Biotechnol., 69, 682-688.
[Hilden 2007] Hilden, K.; Hakala, T.K.; Maijala, P.; Lundell, T.K.; Hatakka, A. Novel thermotolerant laccases produced by the white-rot fungus Physisporinus rivulosus (2007), Appl. Microbiol. Biotechnol., 77, 301-309.
[Martin 2007] Martin, C.; Pecyna, M.; Kellner, H.; Jehmlich, N.; Junghanns, C.; Benndorf, D.; von Bergen, M.; Schlosser, D. Purification and biochemical characterization of a laccase from the aquatic fungus Myrioconium sp. UHH 1-13-18-4 and molecular analysis of the laccase-encoding gene (2007), Appl. Microbiol. Biotechnol., 77, 613-624.
[Eisenman 2007] Eisenman, H.C.; Mues, M.; Weber, S.E.; Frases, S.; Chaskes, S.; Gerfen, G.; Casadevall, A. Cryptococcus neoformans laccase catalyses melanin synthesis from both D- and L-DOPA (2007), Microbiology, 153, 3954-3962.
[Vite-Vallejo 2009] Vite-Vallejo, O.; Palomares, L.; Dantan-Gonzalez, E.; Ayala-Castro, H.; Marti­nez-Anaya, C.; Valderrama, B.; Folch-Mallol, J. The role of N-glycosylation on the enzymatic activity of a Pycnoporus sanguineus laccase (2009), Enzyme Microb. Technol., 45, 233-239.
[Erden 2009] Erden, E.; Cigdem Ucar, M.; Gezer, T.; Pazarlioglu, N. Screening for ligninolytic enzymes from autochthonous fungi and applications for decolorization of Remazole Marine Blue (2009), Braz. J. Microbiol., 40, 346-353.
[Galai 2008] Galai, S.; Limam, F.; Marzouki, M.N. A new Stenotrophomonas maltophilia strain producing laccase. Use in decolorization of synthetics dyes (2008), Appl. Biochem. Biotechnol., 158, 416-431.
[Camarero 2012] Camarero, S.; Pardo, I.; Canas, A.I.; Molina, P.; Record, E.; Martinez, A.T.; Martinez, M.J.; Alcalde, M. Engineering platforms for directed evolution of Laccase from Pycnoporus cinnabarinus (2012), Appl. Environ. Microbiol., 78, 1370-1384.
[Huang 2011] Huang, W.; Tai, R.; Hseu, R.; Huang, C. Overexpression and characterization of a thermostable, pH-stable and organic solvent-tolerant Ganoderma fornicatum laccase in Pichia pastoris (2011), Process Biochem., 46, 1469-1474.
[Daassi 2013] Daassi, D.; Zouari-Mechichi, H.; Prieto, A.; Martinez, M.J.; Nasri, M.; Mechichi, T. Purification and biochemical characterization of a new alkali-stable laccase from Trametes sp. isolated in Tunisia: role of the enzyme in olive mill waste water treatment (2013), World J. Microbiol. Biotechnol., 29, 2145-2155.
[Uthandi 2010] Uthandi, S.; Saad, B.; Humbard, M.A.; Maupin-Furlow, J.A. LccA, an archaeal laccase secreted as a highly stable glycoprotein into the extracellular medium by Haloferax volcanii (2010), Appl. Environ. Microbiol., 76, 733-743.
[Uthandi 2012] Uthandi, S.; Prunetti, L.; De Vera, I.M.; Fanucci, G.E.; Angerhofer, A.; Maupin-Furlow, J.A. Enhanced archaeal laccase production in recombinant Escherichia coli by modification of N-terminal propeptide and twin arginine translocation motifs (2012), J. Ind. Microbiol. Biotechnol., 39, 1523-1532.
[Feng 2015] Feng, H.; Zhang, D.; Sun, Y.; Zhi, Y.; Mao, L.; Luo, Y.; Xu, L.; Wang, L.; Zhou, P. Expression and characterization of a recombinant laccase with alkalistable and thermostable properties from Streptomyces griseorubens JSD-1 (2015), Appl. Biochem. Biotechnol., 176, 547-562 .
[Chaurasia 2014] Chaurasia, P.K.; Yadav, A.; Yadav, S.S.; Yadava, S. Purification and characterization of laccase secreted by Phellinus linteus MTCC-1175 and its role in the selective oxidation of aromatic methyl group (2014), Appl. Biochem. Microbiol., 49, 592-599 .
[Trubitsina 2015] Trubitsina, L.I.; Tishchenko, S.V.; Gabdulkhakov, A.G.; Lisov, A.V.; Zakharova, M.V.; Leontievsky, A.A. Structural and functional characterization of two-domain laccase from Streptomyces viridochromogenes (2015), Biochimie, 112, 151-159 .
[Martinez-Morales 2015] Martinez-Morales, F.; Bertrand, B.; Pasion Nava, A.A.; Tinoco, R.; Acosta-Urdapilleta, L.; Trejo-Hernandez, M.R. Production, purification and biochemical characterization of two laccase isoforms produced by Trametes versicolor grown on oak sawdust (2015), Biotechnol. Lett., 37, 391-396 .
[Forootanfar 2016] Forootanfar, H.; Faramarzi, M.A. Insights into laccase producing organisms, fermentation states, purification strategies, and biotechnological applications (2016), Biotechnol. Prog., 31, 1443-1463 .
[Olajuyigbe 2017] Olajuyigbe, F.M.; Fatokun, C.O. Biochemical characterization of an extremely stable pH-versatile laccase from Sporothrix carnis CPF-05 (2017), Int. J. Biol. Macromol., 94, 535-543 .
[Wang 2017] Wang, S.S.; Ning, Y.J.; Wang, S.N.; Zhang, J.; Zhang, G.Q.; Chen, Q.J. Purification, characterization, and cloning of an extracellular laccase with potent dye decolorizing ability from white rot fungus Cerrena unicolor GSM-01 (2017), Int. J. Biol. Macromol., 95, 920-927 .
[Chmelova 2016] Chmelova, D.; Ondrejovic, M. Purification and characterization of extracellular laccase produced by Ceriporiopsis subvermispora and decolorization of triphenylmethane dyes (2016), J. Basic Microbiol., 56, 1173-1182 .
[Ademakinwa 2016] Ademakinwa, A.; Agboola, F. Biochemical characterization and kinetic studies on a purified yellow laccase from newly isolated Aureobasidium pullulans NAC8 obtained from soil containing decayed plant matter (2016), J. Genet. Eng. Biotechnol., 14, 143-151 .
[Bagewadi 2017] Bagewadi, Z.; Mulla, S.; Ninnekar, H. Purification and immobilization of laccase from Trichoderma harzianum strain HZN10 and its application in dye decolorization (2017), J. Genet. Eng. Biotechnol., 15, 139-150 .
[Loncar 2016] Loncar, N.; Bozic, N.; Vujcic, Z. Expression and characterization of a thermostable organic solvent-tolerant laccase from Bacillus licheniformis ATCC 9945a (2016), J. Mol. Catal. B, 134, 390-395 .
[Siroosi 2016] Siroosi, M.; Amoozegar, M.; Khajeh, K. Purification and characterization of an alkaline chloride-tolerant laccase from a halotolerant bacterium, Bacillus sp. strain WT (2016), J. Mol. Catal. B, 134, 89-97 .
[Yang 2014] Yang, J.; Lin, Q.; Ng, T.B.; Ye, X.; Lin, J. Purification and characterization of a novel laccase from Cerrena sp. HYB07 with dye decolorizing ability (2014), PLOS ONE, 9, e110834 .
[Sondhi 2014] Sondhi, S.; Sharma, P.; Saini, S.; Puri, N.; Gupta, N. Purification and characterization of an extracellular, thermo-alkali-stable, metal tolerant laccase from Bacillus tequilensis SN4 (2014), PLoS ONE, 9, e96951 .
[Sharma 2016] Sharma, M.; Chaurasia, P.; Yadav, A.; Yadav, R.; Yadava, S.; Yadav, K. Purification and characterization of a thermally stable yellow laccase from Daedalea flavida MTCC-145 with higher catalytic performance towards selective synthesis of substituted benzaldehydes (2016), Russ. J. Bioorg. Chem., 42, 59-68 .
[Tonin 2016] Tonin, F.; Rosini, E.; Piubelli, L.; Sanchez-Amat, A.; Pollegioni, L. Different recombinant forms of polyphenol oxidase A, a laccase from Marinomonas mediterranea (2016), Protein Expr. Purif., 123, 60-69 .
[BRENDA reference 763986] BRENDA reference 763986 
[Berini 2018] Berini, F.; Verce, M.; Ausec, L.; Rosini, E.; Tonin, F.; Pollegioni, L.; Mandic-Mulec, I. Isolation and characterization of a heterologously expressed bacterial laccase from the anaerobe Geobacter metallireducens (2018), Appl. Microbiol. Biotechnol., 102, 2425-2439 .
[Stanzione 2020] Stanzione, I.; Pezzella, C.; Giardina, P.; Sannia, G.; Piscitelli, A. Beyond natural laccases extension of their potential applications by protein engineering (2020), Appl. Microbiol. Biotechnol., 104, 915-924 .
[Ezike 2020] Ezike, T.C.; Ezugwu, A.L.; Udeh, J.O.; Eze, S.O.O.; Chilaka, F.C. Purification and characterisation of new laccase from Trametes polyzona WRF03 (2020), Biotechnol. Rep., 28, e00566 .
[Guan 2018] Guan, Z.B.; Luo, Q.; Wang, H.R.; Chen, Y.; Liao, X.R. Bacterial laccases promising biological green tools for industrial applications (2018), Cell. Mol. Life Sci., 75, 3569-3592 .
[Wang 2020] Wang, H.; Huang, L.; Li, Y.; Ma, J.; Wang, S.; Zhang, Y.; Ge, X.; Wang, N.; Lu, F.; Liu, Y. Characterization and application of a novel laccase derived from Bacillus amyloliquefaciens (2020), Int. J. Biol. Macromol., 150, 982-990 .
[Kolyadenko 2021] Kolyadenko, I.; Scherbakova, A.; Kovalev, K.; Gabdulkhakov, A.; Tishchenko, S. Engineering the catalytic properties of two-domain laccase from Streptomyces griseoflavus Ac-993 (2021), Int. J. Mol. Sci., 23, 65 .
[Xu 2019] Xu, G.; Wang, J.; Yin, Q.; Fang, W.; Xiao, Y.; Fang, Z. Expression of a thermo- and alkali-philic fungal laccase in Pichia pastoris and its application (2019), Protein Expr. Purif., 154, 16-24 .